FruR regulon
Pseudomonas aeruginosa PAO1, RegPrecise 3

Biological process: Fructose utilization
Effector: Fructose-1-phosphate; Fructose-1,6-diphosphate
Regulator family: LacI
Regulator locus tag: PA3563
Regulog: FruR - Pseudomonadaceae
Regulator type: Transcription factor
Regulation mode: repressor
Size: 4 genes in 2 operons
Method: comparative genomics reconstruction; positions are relative to the first gene's start codon

Regulated operons:
Operon fruR
  Site: GCTGAATCGATTCACT at -92 (score 5.3)
  fruR (PA3563): Fructose operon transcriptional regulator FruR, LacI family
Operon fruB-fruK-fruA
  Site: AGTGAATCGATTCAGC at -251 (score 4.9)
  fruB (PA3562): Fructose-specific phosphocarrier protein HPr (EC 2.7.1.69) / PTS system, fructose-specific IIA component (EC 2.7.1.69)
  fruK (PA3561): 1-phosphofructokinase (EC 2.7.1.56)
  fruA (PA3560): PTS system, fructose-specific IIB component (EC 2.7.1.69) / PTS system, fructose-specific IIC component (EC 2.7.1.69)
